Vinblastine Action Pathway
Source: PathBank, through Pathway Commons. Organism: Homo sapiens.
Genes (4): ABCB1, ABCC1, ABCC2, CYP3A4
Small molecules (2): Desacetylvinblastine; vincaleukoblastine
The pairs below are inferred automatically from reactions and complexes. Any citations are for those, not for the pair itself.

Relations between its molecules:
vincaleukoblastine is consumed under control of CYP3A4.
vincaleukoblastine is used to produce Desacetylvinblastine.
CYP3A4 controls production of Desacetylvinblastine.
Each of ABCB1, ABCC1, ABCC2 controls transport of the chemical vincaleukoblastine.